Candidate Homo sapiens genes, from OCR of the figure and alias matching: SHBG, AR, TBP, TMPRSS2

Caption: Androgen receptor structure and signaling pathway in PCa. (A) Representation of protein domains of AR. It comprises domains for transcription factor binding, DNA recognition, hormone binding/chaperone binding, and a nuclear localization signal (NLS). (B) Example crosstalk between AR and SPDEF. Interaction of DHT and AR leads to activation of SPDEF and its transport to the nucleus. The complex AR/SPDEF interacts with RNApol, thus activating the transcription of target genes, such as ZBTB46, TGFBI, and CCL2. In turn, SPDEF targets genes, such as ZBTB46, leading to upregulation of PTGS1, LIF, Snail, and CCL2 proteins involved in certain processes, such as tumor progression and metastasis. SPEDF activation leads to the activation of inflammatory-associated gene and cancer pathophysiology, cell proliferation, EMT, and metastasis that result in CRPC-NE differentiation and progression
Paper: Transcription Factors in Prostate Cancer: Insights for Disease Development and Diagnostic and Therapeutic Approaches. Karla C. S. Silva, et al. Genes (Basel). 2024 Apr;15(4). PMC11050257, F2
Pathway figure: Androgen receptor structure and signaling pathway in PCa
